A drug group

Class:
* Antifungal
* DG01883  Imidazole antifungal

The drug group described above: Eberconazole
KEGG drug group DG00372

Members:
* D07882  Eberconazole (INN)
* D07884  Eberconazole nitrate

Comment:
* ATC code: D01AC17
